EC 1.21.4.4: betaine reductase

Class: Oxidoreductases (EC 1.-.-.-) > Catalyzing the reaction X-H + Y-H = 'X-Y' (EC 1.21.-.-) > With a disulfide as acceptor (EC 1.21.4.-)
Reaction catalysed:
- acetyl phosphate + trimethylamine + [thioredoxin]-disulfide + H2O = glycine betaine + [thioredoxin]-dithiol + phosphate + H(+)
Rhea reactions: acetyl phosphate + trimethylamine + [thioredoxin]-disulfide + H2O = glycine betaine + [thioredoxin]-dithiol + phosphate + H(+) (RHEA:11848)
Comments:
- The reaction is observed only in the direction of betaine reduction.
- The enzyme from Eubacterium acidaminophilum consists of subunits A, B and C.
- Subunit B contains selenocysteine and a pyruvoyl group, and is responsible for glycine binding and ammonia release.
- Subunit A, which also contains selenocysteine, is reduced by thioredoxin, and is needed to convert the carboxymethyl group into a ketene equivalent, in turn used by subunit C to produce acetyl phosphate.
- Only subunit B distinguishes this enzyme from EC 1.21.4.2 and EC 1.21.4.3.

Swiss-Prot proteins (17 in 11 organisms):
- Acetoanaerobium sticklandii (strain ATCC 12662 / DSM 519 / JCM 1433 / CCUG 9281 / NCIMB 10654 / HF) (Clostridium sticklandii): grdA (P26971)
- Alkaliphilus metalliredigens (strain QYMF): grdA (A6TU46)
- Carboxydothermus hydrogenoformans (strain ATCC BAA-161 / DSM 6008 / Z-2901): grdA (Q3A9J5)
- Clostridium botulinum (strain ATCC 19397 / Type A): grdA (A7FTE0)
- Clostridium botulinum (strain Langeland / NCTC 10281 / Type F): grdA (A7GCV1)
- Gottschalkia purinilytica (Clostridium purinilyticum): grdA (P26970)
- Peptoclostridium acidaminophilum (Eubacterium acidaminophilum): grdA1 (P50972), grdA2 (O32518), grdC (P54935), grdD (Q47878), grdH (O69407), grdI (O69406)
- Peptoclostridium litorale (Clostridium litorale): grdA (P52216)
- Photobacterium profundum (strain SS9): grdA1 (Q6LH20), grdA2 (Q6LH19)
- Symbiobacterium thermophilum (strain DSM 24528 / JCM 14929 / IAM 14863 / T): grdA (Q67KE6)
- Treponema denticola (strain ATCC 35405 / DSM 14222 / CIP 103919 / JCM 8153 / KCTC 15104): grdA (Q73PQ2)
